Organisms with evidence: Pinus densiflora, Sorghum bicolor, Pinus sylvestris, Petunia x hybrida
Source: MetaCyc

Reactions in order:
1. cinnamoyl-CoA + a chalcone synthase + 3 malonyl-CoA + 3 H+ => (8E)-3,5,7-trioxo-9-phenylnon-8-enoyl-[chalcome synthase] + 4 coenzyme A + 3 CO2
   enzyme: chalcone synthase [Pinus densiflora], encoded by PDCHSX
   enzyme: chalcone synthase [Sorghum bicolor], encoded by SbCHS2
   enzyme: chalcone synthase [Pinus sylvestris], encoded by PSCHS (P30079)
   follows step 2
2. (8E)-3,5,7-trioxo-9-phenylnon-8-enoyl-[chalcome synthase] => pinocembrin chalcone + a chalcone synthase
   enzyme: chalcone synthase [Pinus densiflora], encoded by PDCHSX
   enzyme: chalcone synthase [Sorghum bicolor], encoded by SbCHS2
   enzyme: chalcone synthase [Pinus sylvestris], encoded by PSCHS (P30079)
3. pinocembrin chalcone => H+ + (2S)-pinocembrin (EC 5.5.1.6)
   enzyme: chalcone isomerase, gene not recorded (protein chalcone isomerase I)
4. (2S)-pinocembrin + 2-oxoglutarate + oxygen => (+)-pinobanksin + succinate + CO2 (EC 1.14.11.9)
   enzyme: (2S)-pinocembrin,2-oxoglutarate:oxygen oxidoreductase [Petunia x hybrida], encoded by AN3 (Q07353)
5. S-adenosyl-L-methionine + (2S)-pinocembrin => pinostrobin + S-adenosyl-L-homocysteine (EC 2.1.1.-)
   no enzyme is linked to this step in the database
   follows step 3

Genes (4): PDCHSX, SbCHS2, PSCHS, AN3

This is the pathway pinobanksin biosynthesis

Identifier: PWY-5059
Pathway class: Flavonol Biosynthesis
Linked pathways: (2S)-pinocembrin -> chrysin biosynthesis; cinnamoyl-CoA -> salicylate biosynthesis III
Expected taxonomic range: Spermatophyta
